UTP and CTP dephosphorylation I

Organism: Arabidopsis thaliana
Source: AraCyc 15.0

Reactions in order:
1. ATP + UTP + L-glutamine + H2O => 2 H+ + ADP + phosphate + CTP + L-glutamate (EC 6.3.4.2; CTPSYN-RXN)
   enzyme: CTP synthase, encoded by AT2G34890.1, AT4G20320.1, AT1G30820.1, AT3G12670.1, AT4G02120.2; evidence: computational
2. 2 H2O + CTP => 2 H+ + 2 phosphate + CMP (EC 3.6.1.5; RXN-12200)
   no enzyme is linked to this step in the database
3. CMP + H2O => cytidine + phosphate (EC 3.1.3.91, 3.1.3.5; RXN-14026)
   no enzyme is linked to this step in the database
4. 2 H2O + UTP => 2 H+ + 2 phosphate + UMP (EC 3.6.1.5; RXN-12199)
   no enzyme is linked to this step in the database
5. UMP + H2O => uridine + phosphate (EC 3.1.3.5; RXN-14025)
   no enzyme is linked to this step in the database

Genes (19): AT2G34890, AT4G20320, AT1G30820, emb2742, AT4G02120, AT2G38680, AT2G23890, AT4G14930, AT1G75210, AT5G48960, AT1G72880, SAL1, APY1, APY2, AT2G02970, AT1G14250, AT4G19180, AT1G14230, AT1G14240

Identifier: PWY-7185
Synonyms: pyrimidine nucleotides dephosphorylation
Pathway class: UTP and CTP Dephosphorylation
Linked pathways: UTP -> superpathway of pyrimidine ribonucleotides de novo biosynthesis; uridine -> pyrimidine ribonucleosides salvage II; cytidine -> pyrimidine ribonucleosides salvage II
Evidence: experimental
References: PMID 16669783

Summary:
General Background

The de novo pathway of pyrimidine nucleotide synthesis produces only the uridine ribonucleotide UMP. All other ribo- and deoxyribonucleotides have to be derived from that nucleotide. Neither UMP nor UDP can be directly converted to CMP or CDP, respectively. The only uridine-based nucleotide that can be converted to a cytidine-based nucleotide is the triphosphate form UTP. Thus the conversion of uridine-based nucleotides to cytidine-based nucleotides involves the phosphorylation of the de novo-synthesized UMP to UTP and its conversion to CTP (see UTP and CTP de novo biosynthesis). Since the mono- and diphosphate forms are essential for protein and lipid glycosylation reactions (for example, in compounds such as CDP-glycerol and CMP-3-deoxy-β-D-manno-octulosonate), nucleotide triphosphates need to be dephosphorylated to the mono- and diphosphate forms.

There are many enzymes that catalyze phosphorylation, dephosphorylation, and amination of pyrimidine nucleotides, and these enzymes are often restricted to specific taxonomic groups. Thus, several pathway variants exist in MetaCyc to describe these transformations.

About This Pathway

This pathway is predicted to occur only in eukaryotes and thermophilic bacteria and archaea, since one of its key enzymes, EC 3.6.1.15, nucleoside-triphosphatase, is not present in mesophilic bacteria (note that in this pathway display, the reactions of this enzyme are actually labeled as [EC 3.6.1.5]). This enzyme removes the terminal phosphate group from nucleoside triphosphates, generating the corresponding diphophates.

Even though the enzymes EC 6.3.4.2, CTP synthase (glutamine hydrolysing), CTP synthase, and EC 3.1.3.5, 5′-nucleotidase, 5′-nucleotidase, have not been studied in plants at this time, they are predicted to function in them [PMID 16669783].
